Pathway: purine nucleotide biosynthesis
Organism: Escherichia coli O157:H7 (strain EC4115 / EHEC)

Class: Purine metabolism

Regulator: HTH-type transcriptional repressor PurR, gene purR (ECH74115_2372), UniProt B5Z492
  Function: Is the main repressor of the genes involved in the de novo synthesis of purine nucleotides, regulating purB, purC, purEK, purF, purHD, purL, purMN and guaBA expression. PurR is allosterically activated to bind its cognate DNA by binding the purine corepressors, hypoxanthine or guanine, thereby effecting transcription repression.
